hxlR regulon
Bacillus subtilis 168, SubtiWiki

MarR/DUF24 family transcription activator

Regulator gene: positive regulator of hxlAB expression (formaldehyde sensing)
Function: regulation of the ribulose monophosphate pathway
Locus: BSU_03470

Activated targets (2):
Operon hxlA-hxlB
  - hxlA (BSU_03460), 3-hexulose-6-phosphate synthase
  - hxlB (BSU_03450), 6-phospho-3-hexuloisomerase
